Ortholog: protein dithiol:quinone oxidoreductase
KEGG ortholog K03611
Symbol: dsbB
EC: 1.8.5.9

## Functional classification
* KEGG Orthology (KO) > Brite Hierarchies > Protein families: genetic information processing > Chaperones and folding catalysts
* Enzymes > 1. Oxidoreductases > 1.8  Acting on a sulfur group of donors > 1.8.5  With a quinone or similar compound as acceptor > 1.8.5.9  protein dithiol:quinone oxidoreductase DsbB
* Chaperones and folding catalysts > Protein folding catalysts > Protein disulfide isomerase

## Genes in model organisms
* Escherichia coli K-12 MG1655: dsbB
* Pseudomonas aeruginosa PAO1: dsbB, dsbH

## Cross-references
* COG: COG1495
* TC: 5.A.2.1

## References
* Bardwell JC et al. A pathway for disulfide bond formation in vivo. Proc Natl Acad Sci U S A 90:1038-42 (1993) PMID:8430071
